Transcriptomic dissection reveals wide spread differential expression in chickpea during early time points of Fusarium oxysporum f. sp. ciceri Race 1 attack
Transcriptomic dissection reveals wide spread differential expression in chickpea during early time points of Fusarium oxysporum f. sp. ciceri Race 1 attack. Sumanti Gupta, et al. PLoS One. 2017;12(5):e0178164. PMC5460890, F8

A. Network generated by pathway studio software showing interaction between defense related components. B. Network generated by pathway studio software showing interaction between ROS regulatory components. C.Network generated by pathway studio software showing interaction between storage related component. D. Manual integrated network showing interaction and interconnections between defense related components (red box, green bordered red star) ROS regulatory components (blue box, red star) and storage related component (black star). Defense components TOR(Serine threonine protein kinase), ROC (Peptidylprolylcis trans isomerase), BGL2 (Beta glucosidase), ATGLX (Lactolylglutathionelyase), ST2A (Sulfotransferase), MPK6 (MAP kinase), CSLD3 (Cellulose synthase), PGIP (Poly galactouronase inhibiting protein), LIN2 (Coproporphirinogen III oxidase), Storage component PLA2A (Patatin like protein), ROS related component ATP1(V type ATPase), VHA-A (V type ATPase), ATCBR(Cytochrome b5 reductase), RBOH (Respiratory burst oxidase), CSD/MSD (Manganese or copper superoxide dismutase), RSR4 (Reduced sugar response 4), NTRC/B (NTRC/ NADPH-dependent thioredoxinreductase C/B).
